# TAOK3
Type: protein
Organism: Homo sapiens
Identifier: Q9H2K8
Protein name: Serine/threonine-protein kinase TAO3

Curated causal relations that act on it:
TAOK3 (Serine/threonine-protein kinase TAO3) up-regulates the activity of TAOK3 by phosphorylation at Thr181 (PANSFVGtPYWMAPE), Tyr183 (NSFVGTPyWMAPEVI).
  Evidence (PMID 10559204; Chlorocebus aethiops, COS cell): These data indicate that JIK is indeed the protein kinase present in the immune complex responsible for autophosphorylation and for the phosphorylation of the exogenous substrate. Moreover, our observations suggest that JIK (A181F183) acts as the catalytically inactive mutant of JIK, which is no longer able to potently undergo autophosphorylation and dramatically phosphorylate MBP, as compared with the wild type JIK.